Organism: Mus musculus
Source: CORUM
Cell line: lysates of placenta of E13.5 embryos; primary mouse embryonic ?broblasts (MEFs)
Purification: anti bait coimmunoprecipitation; anti tag coimmunoprecipitation
Reference: PMID 16880526

Subunits (5):
- Cul1 (cullin 1): Cullin-1
- Rbx1 (ring-box 1): E3 ubiquitin-protein ligase RBX1
- Skp1 (S-phase kinase-associated protein 1): S-phase kinase-associated protein 1
- Cul7 (cullin 7): Cullin-7
- Fbxw8 (F-box and WD-40 domain protein 8): F-box/WD repeat-containing protein 8

Complex: Rbx1- Cul1-Skp1-Fbxw8-Cul7-Rbx1
Cul7 has Fbxw8-dependent and -independent functions. Thelatter functions might be mediated by substrate recognitionsubunits other than Fbxw8 that associate with Cul7 to form anE3 ligase or by ubiquitylation-independent activity of Cul7.
Functions: placenta development; protein ubiquitination
